Organism: Arabidopsis thaliana
Source: AGRIS AtRegNet

Targets (7):
- PHV (AT1G30490), Homeobox-leucine zipper family protein / lipid-binding START domain-containing protein: direct, Taylor-Teeples et al. 2014, PMID 25533953
- BGLU46 (AT1G61820), beta glucosidase 46: direct, Taylor-Teeples et al. 2014, PMID 25533953
- IRX9 (AT2G37090), Nucleotide-diphospho-sugar transferases superfamily protein: direct, Taylor-Teeples et al. 2014, PMID 25533953
- CYP98A3 (AT2G40890), cytochrome P450, family 98, subfamily A, polypeptide 3: direct, PMID 25533953
- MYB46 (AT5G12870), myb domain protein 46: direct, Taylor-Teeples et al. 2014, PMID 25533953
- LAC17 (AT5G60020), laccase 17: direct, Taylor-Teeples et al. 2014, PMID 25533953
- REV (AT5G60690), Homeobox-leucine zipper family protein / lipid-binding START domain-containing protein: direct, Taylor-Teeples et al. 2014, PMID 25533953

Regulon: GRF1 regulon
Regulator gene: AT2G22840, general regulatory factor 1
